MNXR162549: R hydroxy acyl CoA thioesterase C141

Reaction: 3 hydroxy 5Z tetradecenyl CoA (MNXM1092469) + H2O (WATER) = 3 hydroxy 5Z tetradecenic acid (MNXM1092470) + CoA (MNXM727276)
Not balanced or not checked.

The same reaction in each source database:
- BiGG RHACOAE141d5 (R hydroxy acyl CoA thioesterase C141): Coenzyme A + H+ + 3 hydroxy  5Z  tetradecenic acid = H2O H2O + 3 hydroxy  5Z  tetradecenyl CoA
